Left side:
- (S)-2-hydroxyglutarate [(S)-2-hydroxyglutarate(2−)]: CHEBI:16782; formula C5H6O5, charge -2; SMILES O=C([O-])CC[C@H](O)C(=O)[O-]
- O2 [dioxygen]: CHEBI:15379; formula O2, charge 0; SMILES O=O
Right side:
- 2-oxoglutarate [2-oxoglutarate(2−)]: CHEBI:16810; formula C5H4O5, charge -2; SMILES O=C([O-])CCC(=O)C(=O)[O-]
- H2O2 [hydrogen peroxide]: CHEBI:16240; formula H2O2, charge 0; SMILES OO
Reaction SMILES (left to right): O=C([O-])CC[C@H](O)C(=O)[O-].O=O>>O=C([O-])CCC(=O)C(=O)[O-].[H]OO[H]
Status: approved, chemically balanced.

Enzymes curated in Swiss-Prot (2 proteins, 2 organisms):
- Lysinibacillus sphaericus (strain C3-41): Bsph_0911, L-lactate oxidase (B1HZY7; experimental; PMID:34555022)
- Talaromyces stipitatus (strain ATCC 10500 / CBS 375.48 / QM 6759 / NRRL 1006) (Penicillium stipitatum): TSTA_043820, L-lactate dehydrogenase (cytochrome) (B8MKR3; experimental; PMID:34555022)

Literature: PMID:18390652, PMID:34555022

These participants make up RHEA:27662: (S)-2-hydroxyglutarate + O2 = 2-oxoglutarate + H2O2
Gene Ontology function: GO:0003973 (S)-2-hydroxy-acid oxidase activity
Cross-references: EcoCyc RXN0-5364; MetaCyc RXN0-5364
Specific form of: a (2S)-2-hydroxycarboxylate + O2 = a 2-oxocarboxylate + H2O2 (RHEA:16789); (S)-2-hydroxyglutarate + A = 2-oxoglutarate + AH2 (RHEA:21252)
